Automatic matches of the figure's words to Homo sapiens gene names (unchecked): MVK, MVD, GLA

Caption: Schematic diagram of the synthesis pathway of mogrosides
Paper: Selection of Reference Genes in Siraitia siamensis and Expression Patterns of Genes Involved in Mogrosides Biosynthesis. Wenqiang Chen, et al. Plants (Basel). 2024 Sep;13(17). PMC11396801, F1
Pathway figure: Selection of Reference Genes in Siraitia siamensis and Expression Patterns of Genes Involved in Mogrosides Biosynthesis
